A lipid-related gene of Rattus norvegicus (LIPID MAPS Proteome Database).

Similarity: Belongs to the OSBP family
GO function: cholesterol binding (IEA)
GO process: cellular response to cholesterol (IEA); lipid transport (IEA); positive regulation of proteasomal protein catabolic process (IEA)
GO component: autophagic vacuole (IEA); cytosol (IEA); perinuclear endoplasmic reticulum (IEA); plasma membrane (IEA)
Domains: Oxysterol-binding protein; Oxysterol-binding protein, conserved site

Name of this entry: Osbpl7, oxysterol binding protein-like 7 (Rattus norvegicus).